Mitochondrial ATP production, decreased leads to Decrease, Reproduction
Key event relationship 2551, AOP-Wiki
Upstream event: Mitochondrial ATP production, decreased
Downstream event: Decrease, Reproduction

Part of:
- Deposition of ionising energy leading to population decline via mitochondrial dysfunction (AOP 387)